Relations of Homo sapiens INTS12 in Comparative Toxicogenomics Database, through Pathway Commons
This database curates links between chemicals and genes. Its gene-to-gene pairs are inferred by rule, often only because both genes are linked to the same chemical, so the cited papers may not show a direct effect.

INTS12 is affected by 2,3,7,8-tetrachlorodibenzodioxine [PMID 17101203]; CGP 52608 [PMID 28238834]; FR900359 [PMID 37730182]; N(alpha)-methyl-L-tryptophan [PMID 31054353]; aflatoxin B1 [PMID 27153756]; all-trans-retinoic acid [PMID 33167477]; benzo[a]pyrene [PMID 30157460]; caffeine [PMID 35688186]; coumarin [PMID 35688186]; cyclosporin A [PMID 25562108]; dicrotophos [PMID 28302478]; phenobarbital [PMID 19159669, 23091169].
INTS12 is in a complex with RORA.